S-(1,2-dichlorovinyl)cysteine (part 14 of 20)
Homo sapiens, Comparative Toxicogenomics Database, MeSH C039961

- [S-(1,2-dichlorovinyl)cysteine co-treated with Lipopolysaccharides] results in decreased expression of PAPSS1 mRNA (PMID 35811015)
- [S-(1,2-dichlorovinyl)cysteine affects the susceptibility to Lipopolysaccharides] which results in increased expression of PAQR4 mRNA (PMID 35811015)
- [S-(1,2-dichlorovinyl)cysteine co-treated with Lipopolysaccharides] results in decreased expression of PAQR4 mRNA (PMID 35811015)
- [S-(1,2-dichlorovinyl)cysteine co-treated with Lipopolysaccharides] results in decreased expression of PAQR5 mRNA (PMID 35811015)
- [S-(1,2-dichlorovinyl)cysteine affects the susceptibility to Lipopolysaccharides] which results in increased expression of PAQR8 mRNA (PMID 35811015)
- [S-(1,2-dichlorovinyl)cysteine co-treated with Lipopolysaccharides] results in increased expression of PAQR9-AS1 mRNA (PMID 35811015)
- [S-(1,2-dichlorovinyl)cysteine affects the susceptibility to Lipopolysaccharides] which results in increased expression of PARAL1 mRNA (PMID 35811015)
- [S-(1,2-dichlorovinyl)cysteine co-treated with Lipopolysaccharides] results in increased expression of PARAL1 mRNA (PMID 35811015)
- [S-(1,2-dichlorovinyl)cysteine affects the susceptibility to Lipopolysaccharides] which results in increased expression of PARD6A mRNA (PMID 35811015)
- [S-(1,2-dichlorovinyl)cysteine affects the susceptibility to Lipopolysaccharides] which results in increased expression of PARP14 mRNA (PMID 35811015)
- [S-(1,2-dichlorovinyl)cysteine affects the susceptibility to Lipopolysaccharides] which results in increased expression of PARP9 mRNA (PMID 35811015)
- [S-(1,2-dichlorovinyl)cysteine affects the susceptibility to Lipopolysaccharides] which results in increased expression of PAWR mRNA (PMID 35811015)
- [S-(1,2-dichlorovinyl)cysteine affects the susceptibility to Lipopolysaccharides] which results in increased expression of PAX3 mRNA (PMID 35811015)
- [S-(1,2-dichlorovinyl)cysteine co-treated with Lipopolysaccharides] results in increased expression of PAX3 mRNA (PMID 35811015)
- S-(1,2-dichlorovinyl)cysteine inhibits the reaction [Lipopolysaccharides results in increased expression of PAX5 mRNA] (PMID 35811015)
- [S-(1,2-dichlorovinyl)cysteine affects the susceptibility to Lipopolysaccharides] which results in increased expression of PAX6 mRNA (PMID 35811015)
- [S-(1,2-dichlorovinyl)cysteine co-treated with Lipopolysaccharides] results in increased expression of PAX6 mRNA (PMID 35811015)
- [S-(1,2-dichlorovinyl)cysteine co-treated with Lipopolysaccharides] results in decreased expression of PBK mRNA (PMID 35811015)
- [S-(1,2-dichlorovinyl)cysteine affects the susceptibility to Lipopolysaccharides] which results in increased expression of PBX4 mRNA (PMID 35811015)
- [S-(1,2-dichlorovinyl)cysteine co-treated with Lipopolysaccharides] results in decreased expression of PC mRNA (PMID 35811015)
- [S-(1,2-dichlorovinyl)cysteine affects the susceptibility to Lipopolysaccharides] which results in increased expression of PCDH1 mRNA (PMID 35811015)
- [S-(1,2-dichlorovinyl)cysteine co-treated with Lipopolysaccharides] results in decreased expression of PCDH1 mRNA (PMID 35811015)
- [S-(1,2-dichlorovinyl)cysteine co-treated with Lipopolysaccharides] results in increased expression of PCDH10 mRNA (PMID 35811015)
- [S-(1,2-dichlorovinyl)cysteine co-treated with Lipopolysaccharides] results in increased expression of PCDH11Y mRNA (PMID 35811015)
- [S-(1,2-dichlorovinyl)cysteine affects the susceptibility to Lipopolysaccharides] which results in increased expression of PCDH17 mRNA (PMID 35811015)
- [S-(1,2-dichlorovinyl)cysteine co-treated with Lipopolysaccharides] results in increased expression of PCDH17 mRNA (PMID 35811015)
- [S-(1,2-dichlorovinyl)cysteine affects the susceptibility to Lipopolysaccharides] which results in increased expression of PCDH18 mRNA (PMID 35811015)
- [S-(1,2-dichlorovinyl)cysteine affects the susceptibility to Lipopolysaccharides] which results in increased expression of PCDHB16 mRNA (PMID 35811015)
- S-(1,2-dichlorovinyl)cysteine inhibits the reaction [Lipopolysaccharides results in decreased expression of PCDHB17P mRNA] (PMID 35811015)
- [S-(1,2-dichlorovinyl)cysteine affects the susceptibility to Lipopolysaccharides] which results in increased expression of PCDHB8 mRNA (PMID 35811015)
- S-(1,2-dichlorovinyl)cysteine inhibits the reaction [Lipopolysaccharides results in decreased expression of PCDHGA3 mRNA] (PMID 35811015)
- S-(1,2-dichlorovinyl)cysteine inhibits the reaction [Lipopolysaccharides results in decreased expression of PCDHGA4 mRNA] (PMID 35811015)
- [S-(1,2-dichlorovinyl)cysteine co-treated with Lipopolysaccharides] results in increased expression of PCDHGA7 mRNA (PMID 35811015)
- [S-(1,2-dichlorovinyl)cysteine affects the susceptibility to Lipopolysaccharides] which results in increased expression of PCDHGB3 mRNA (PMID 35811015)
- S-(1,2-dichlorovinyl)cysteine inhibits the reaction [Lipopolysaccharides results in decreased expression of PCDHGB6 mRNA] (PMID 35811015)
- [S-(1,2-dichlorovinyl)cysteine co-treated with Lipopolysaccharides] results in decreased expression of PCED1B mRNA (PMID 35811015)
- [S-(1,2-dichlorovinyl)cysteine affects the susceptibility to Lipopolysaccharides] which results in increased expression of PCGF5 mRNA (PMID 35811015)
- [S-(1,2-dichlorovinyl)cysteine affects the susceptibility to Lipopolysaccharides] which results in increased expression of PCM1 mRNA (PMID 35811015)
- [S-(1,2-dichlorovinyl)cysteine co-treated with Lipopolysaccharides] results in decreased expression of PCM1 mRNA (PMID 35811015)
- [S-(1,2-dichlorovinyl)cysteine co-treated with Lipopolysaccharides] results in increased expression of PCNPP3 mRNA (PMID 35811015)
- [S-(1,2-dichlorovinyl)cysteine co-treated with Lipopolysaccharides] results in decreased expression of PCSK1 mRNA (PMID 35811015)
- [S-(1,2-dichlorovinyl)cysteine affects the susceptibility to Lipopolysaccharides] which results in increased expression of PCYOX1 mRNA (PMID 35811015)
- [S-(1,2-dichlorovinyl)cysteine co-treated with Lipopolysaccharides] results in increased expression of PCYT1B mRNA (PMID 35811015)
- S-(1,2-dichlorovinyl)cysteine inhibits the reaction [Lipopolysaccharides results in increased expression of PDCD1 mRNA] (PMID 35811015)
- [S-(1,2-dichlorovinyl)cysteine affects the susceptibility to Lipopolysaccharides] which results in increased expression of PDCL3P4 mRNA (PMID 35811015)
- [S-(1,2-dichlorovinyl)cysteine affects the susceptibility to Lipopolysaccharides] which results in increased expression of PDE10A mRNA (PMID 35811015)
- [S-(1,2-dichlorovinyl)cysteine co-treated with Lipopolysaccharides] results in decreased expression of PDE1B mRNA (PMID 35811015)
- [S-(1,2-dichlorovinyl)cysteine affects the susceptibility to Lipopolysaccharides] which results in increased expression of PDE3A mRNA (PMID 35811015)
- S-(1,2-dichlorovinyl)cysteine inhibits the reaction [Lipopolysaccharides results in increased expression of PDE4B mRNA] (PMID 35811015)
- [S-(1,2-dichlorovinyl)cysteine affects the susceptibility to Lipopolysaccharides] which results in increased expression of PDE5A mRNA (PMID 35811015)
- [S-(1,2-dichlorovinyl)cysteine co-treated with Lipopolysaccharides] results in increased expression of PDE5A mRNA (PMID 35811015)
- [S-(1,2-dichlorovinyl)cysteine affects the susceptibility to Lipopolysaccharides] which results in increased expression of PDE7B mRNA (PMID 35811015)
- [S-(1,2-dichlorovinyl)cysteine co-treated with Lipopolysaccharides] results in decreased expression of PDE7B mRNA (PMID 35811015)
- S-(1,2-dichlorovinyl)cysteine inhibits the reaction [Lipopolysaccharides results in increased expression of PDE8A mRNA] (PMID 35811015)
- S-(1,2-dichlorovinyl)cysteine inhibits the reaction [Lipopolysaccharides results in increased expression of PDGFB mRNA] (PMID 35811015)
- [S-(1,2-dichlorovinyl)cysteine affects the susceptibility to Lipopolysaccharides] which results in increased expression of PDGFRA mRNA (PMID 35811015)
- [S-(1,2-dichlorovinyl)cysteine affects the susceptibility to Lipopolysaccharides] which results in increased expression of PDGFRB mRNA (PMID 35811015)
- [S-(1,2-dichlorovinyl)cysteine affects the susceptibility to Lipopolysaccharides] which results in increased expression of PDGFRL mRNA (PMID 35811015)
- [S-(1,2-dichlorovinyl)cysteine affects the susceptibility to Lipopolysaccharides] which results in increased expression of PDK2 mRNA (PMID 35811015)
- [S-(1,2-dichlorovinyl)cysteine co-treated with Lipopolysaccharides] results in decreased expression of PDK3 mRNA (PMID 35811015)
- [S-(1,2-dichlorovinyl)cysteine affects the susceptibility to Lipopolysaccharides] which results in increased expression of PDK4 mRNA (PMID 35811015)
- [S-(1,2-dichlorovinyl)cysteine co-treated with Lipopolysaccharides] results in decreased expression of PDK4 mRNA (PMID 35811015)
- [S-(1,2-dichlorovinyl)cysteine affects the susceptibility to Lipopolysaccharides] which results in increased expression of PDLIM1 mRNA (PMID 35811015)
- [S-(1,2-dichlorovinyl)cysteine co-treated with Lipopolysaccharides] results in decreased expression of PDLIM1 mRNA (PMID 35811015)
- [S-(1,2-dichlorovinyl)cysteine affects the susceptibility to Lipopolysaccharides] which results in increased expression of PDLIM2 mRNA (PMID 35811015)
- [S-(1,2-dichlorovinyl)cysteine affects the susceptibility to Lipopolysaccharides] which results in increased expression of PDSS1 mRNA (PMID 35811015)
- [S-(1,2-dichlorovinyl)cysteine affects the susceptibility to Lipopolysaccharides] which results in increased expression of PDZD2 mRNA (PMID 35811015)
- [S-(1,2-dichlorovinyl)cysteine co-treated with Lipopolysaccharides] results in decreased expression of PDZD7 mRNA (PMID 35811015)
- [S-(1,2-dichlorovinyl)cysteine affects the susceptibility to Lipopolysaccharides] which results in increased expression of PEAK1 mRNA (PMID 35811015)
- [S-(1,2-dichlorovinyl)cysteine affects the susceptibility to Lipopolysaccharides] which results in increased expression of PEAK3 mRNA (PMID 35811015)
- [S-(1,2-dichlorovinyl)cysteine co-treated with Lipopolysaccharides] results in decreased expression of PEAK3 mRNA (PMID 35811015)
- [S-(1,2-dichlorovinyl)cysteine co-treated with Lipopolysaccharides] results in decreased expression of PECAM1 mRNA (PMID 35811015)
- [S-(1,2-dichlorovinyl)cysteine co-treated with Lipopolysaccharides] results in decreased expression of PECR mRNA (PMID 35811015)
- [S-(1,2-dichlorovinyl)cysteine affects the susceptibility to Lipopolysaccharides] which results in increased expression of PELI1 mRNA (PMID 35811015)
- [S-(1,2-dichlorovinyl)cysteine co-treated with Lipopolysaccharides] results in increased expression of PELI1 mRNA (PMID 35811015)
- [S-(1,2-dichlorovinyl)cysteine affects the susceptibility to Lipopolysaccharides] which results in increased expression of PELI3 mRNA (PMID 35811015)
- [S-(1,2-dichlorovinyl)cysteine co-treated with Lipopolysaccharides] results in decreased expression of PELI3 mRNA (PMID 35811015)
- [S-(1,2-dichlorovinyl)cysteine affects the susceptibility to Lipopolysaccharides] which results in increased expression of PERP mRNA (PMID 35811015)
- S-(1,2-dichlorovinyl)cysteine inhibits the reaction [Lipopolysaccharides results in decreased expression of PEX11A mRNA] (PMID 35811015)
- [S-(1,2-dichlorovinyl)cysteine affects the susceptibility to Lipopolysaccharides] which results in increased expression of PEX11G mRNA (PMID 35811015)
- [S-(1,2-dichlorovinyl)cysteine affects the susceptibility to Lipopolysaccharides] which results in increased expression of PFKFB4 mRNA (PMID 35811015)
- [S-(1,2-dichlorovinyl)cysteine co-treated with Lipopolysaccharides] results in decreased expression of PGBD5 mRNA (PMID 35811015)
- [S-(1,2-dichlorovinyl)cysteine affects the susceptibility to Lipopolysaccharides] which results in increased expression of PGCKA1 mRNA (PMID 35811015)
- [S-(1,2-dichlorovinyl)cysteine affects the susceptibility to Lipopolysaccharides] which results in increased expression of PGF mRNA (PMID 35811015)
- [S-(1,2-dichlorovinyl)cysteine affects the susceptibility to Lipopolysaccharides] which results in increased expression of PGLYRP2 mRNA (PMID 35811015)
- [S-(1,2-dichlorovinyl)cysteine co-treated with Lipopolysaccharides] results in increased expression of PGLYRP2 mRNA (PMID 35811015)
- [S-(1,2-dichlorovinyl)cysteine co-treated with Lipopolysaccharides] results in decreased expression of PGM5 mRNA (PMID 35811015)
- [S-(1,2-dichlorovinyl)cysteine affects the susceptibility to Lipopolysaccharides] which results in increased expression of PGPEP1 mRNA (PMID 35811015)
- [S-(1,2-dichlorovinyl)cysteine affects the susceptibility to Lipopolysaccharides] which results in increased expression of PHACTR3 mRNA (PMID 35811015)
- [S-(1,2-dichlorovinyl)cysteine co-treated with Lipopolysaccharides] results in decreased expression of PHACTR3 mRNA (PMID 35811015)
- [S-(1,2-dichlorovinyl)cysteine affects the susceptibility to Lipopolysaccharides] which results in increased expression of PHF24 mRNA (PMID 35811015)
- [S-(1,2-dichlorovinyl)cysteine affects the susceptibility to Lipopolysaccharides] which results in increased expression of PHLDA3 mRNA (PMID 35811015)
- [S-(1,2-dichlorovinyl)cysteine co-treated with Lipopolysaccharides] results in decreased expression of PHLDA3 mRNA (PMID 35811015)
- [S-(1,2-dichlorovinyl)cysteine affects the susceptibility to Lipopolysaccharides] which results in increased expression of PHLDB2 mRNA (PMID 35811015)
- [S-(1,2-dichlorovinyl)cysteine co-treated with Lipopolysaccharides] results in decreased expression of PHOSPHO1 mRNA (PMID 35811015)
- [S-(1,2-dichlorovinyl)cysteine affects the susceptibility to Lipopolysaccharides] which results in increased expression of PI16 mRNA (PMID 35811015)
- [S-(1,2-dichlorovinyl)cysteine co-treated with Lipopolysaccharides] results in decreased expression of PI16 mRNA (PMID 35811015)
- [S-(1,2-dichlorovinyl)cysteine affects the susceptibility to Lipopolysaccharides] which results in increased expression of PI3 mRNA (PMID 35811015)
- [S-(1,2-dichlorovinyl)cysteine co-treated with Lipopolysaccharides] results in increased expression of PI3 mRNA (PMID 35811015)
- [S-(1,2-dichlorovinyl)cysteine co-treated with Lipopolysaccharides] results in decreased expression of PICART1 mRNA (PMID 35811015)
- [S-(1,2-dichlorovinyl)cysteine affects the susceptibility to Lipopolysaccharides] which results in increased expression of PID1 mRNA (PMID 35811015)
- [S-(1,2-dichlorovinyl)cysteine co-treated with Lipopolysaccharides] results in decreased expression of PID1 mRNA (PMID 35811015)
- S-(1,2-dichlorovinyl)cysteine inhibits the reaction [Lipopolysaccharides results in decreased expression of PIERCE2 mRNA] (PMID 35811015)
- [S-(1,2-dichlorovinyl)cysteine affects the susceptibility to Lipopolysaccharides] which results in increased expression of PIK3AP1 mRNA (PMID 35811015)
- [S-(1,2-dichlorovinyl)cysteine co-treated with Lipopolysaccharides] results in decreased expression of PIK3CD mRNA (PMID 35811015)
- [S-(1,2-dichlorovinyl)cysteine affects the susceptibility to Lipopolysaccharides] which results in increased expression of PIM2 mRNA (PMID 35811015)
- [S-(1,2-dichlorovinyl)cysteine co-treated with Lipopolysaccharides] results in increased expression of PIM2 mRNA (PMID 35811015)
- [S-(1,2-dichlorovinyl)cysteine affects the susceptibility to Lipopolysaccharides] which results in increased expression of PIM3 mRNA (PMID 35811015)
- [S-(1,2-dichlorovinyl)cysteine co-treated with Lipopolysaccharides] results in decreased expression of PIMREG mRNA (PMID 35811015)
- [S-(1,2-dichlorovinyl)cysteine affects the susceptibility to Lipopolysaccharides] which results in increased expression of PIP4P2 mRNA (PMID 35811015)
- [S-(1,2-dichlorovinyl)cysteine affects the susceptibility to Lipopolysaccharides] which results in increased expression of PIR mRNA (PMID 35811015)
- [S-(1,2-dichlorovinyl)cysteine co-treated with Lipopolysaccharides] results in increased expression of PIR mRNA (PMID 35811015)
- [S-(1,2-dichlorovinyl)cysteine affects the susceptibility to Lipopolysaccharides] which results in increased expression of PITPNM3 mRNA (PMID 35811015)
- [S-(1,2-dichlorovinyl)cysteine co-treated with Lipopolysaccharides] results in decreased expression of PITPNM3 mRNA (PMID 35811015)
- [S-(1,2-dichlorovinyl)cysteine affects the susceptibility to Lipopolysaccharides] which results in increased expression of PKDCC mRNA (PMID 35811015)
- [S-(1,2-dichlorovinyl)cysteine co-treated with Lipopolysaccharides] results in decreased expression of PKDCC mRNA (PMID 35811015)
- [S-(1,2-dichlorovinyl)cysteine affects the susceptibility to Lipopolysaccharides] which results in increased expression of PKIG mRNA (PMID 35811015)
- [S-(1,2-dichlorovinyl)cysteine affects the susceptibility to Lipopolysaccharides] which results in increased expression of PKLR mRNA (PMID 35811015)
- [S-(1,2-dichlorovinyl)cysteine affects the susceptibility to Lipopolysaccharides] which results in increased expression of PKP1 mRNA (PMID 35811015)
- [S-(1,2-dichlorovinyl)cysteine co-treated with Lipopolysaccharides] results in decreased expression of PKP1 mRNA (PMID 35811015)
- [S-(1,2-dichlorovinyl)cysteine co-treated with Lipopolysaccharides] results in increased expression of PKP2 mRNA (PMID 35811015)
- [S-(1,2-dichlorovinyl)cysteine affects the susceptibility to Lipopolysaccharides] which results in increased expression of PKP3 mRNA (PMID 35811015)
- [S-(1,2-dichlorovinyl)cysteine affects the susceptibility to Lipopolysaccharides] which results in increased expression of PLA1A mRNA (PMID 35811015)
- [S-(1,2-dichlorovinyl)cysteine co-treated with Lipopolysaccharides] results in increased expression of PLA1A mRNA (PMID 35811015)
- [S-(1,2-dichlorovinyl)cysteine affects the susceptibility to Lipopolysaccharides] which results in increased expression of PLA2G15 mRNA (PMID 35811015)
- [S-(1,2-dichlorovinyl)cysteine co-treated with Lipopolysaccharides] results in decreased expression of PLA2G5 mRNA (PMID 35811015)
- [S-(1,2-dichlorovinyl)cysteine affects the susceptibility to Lipopolysaccharides] which results in increased expression of PLAC8 mRNA (PMID 35811015)
- [S-(1,2-dichlorovinyl)cysteine co-treated with Lipopolysaccharides] results in increased expression of PLAT mRNA (PMID 35811015)
- S-(1,2-dichlorovinyl)cysteine inhibits the reaction [Lipopolysaccharides results in increased expression of PLAT mRNA] (PMID 35811015)
- [S-(1,2-dichlorovinyl)cysteine affects the susceptibility to Lipopolysaccharides] which results in increased expression of PLBD1-AS1 mRNA (PMID 35811015)
- [S-(1,2-dichlorovinyl)cysteine affects the susceptibility to Lipopolysaccharides] which results in increased expression of PLCXD2 mRNA (PMID 35811015)
- [S-(1,2-dichlorovinyl)cysteine affects the susceptibility to Lipopolysaccharides] which results in increased expression of PLD6 mRNA (PMID 35811015)
- [S-(1,2-dichlorovinyl)cysteine affects the susceptibility to Lipopolysaccharides] which results in increased expression of PLEK mRNA (PMID 35811015)
- [S-(1,2-dichlorovinyl)cysteine affects the susceptibility to Lipopolysaccharides] which results in increased expression of PLEK2 mRNA (PMID 35811015)
- [S-(1,2-dichlorovinyl)cysteine affects the susceptibility to Lipopolysaccharides] which results in increased expression of PLEKHA2 mRNA (PMID 35811015)
- [S-(1,2-dichlorovinyl)cysteine co-treated with Lipopolysaccharides] results in decreased expression of PLEKHA2 mRNA (PMID 35811015)
- S-(1,2-dichlorovinyl)cysteine inhibits the reaction [Lipopolysaccharides results in increased expression of PLEKHA4 mRNA] (PMID 35811015)
- [S-(1,2-dichlorovinyl)cysteine affects the susceptibility to Lipopolysaccharides] which results in increased expression of PLEKHB1 mRNA (PMID 35811015)
- [S-(1,2-dichlorovinyl)cysteine affects the susceptibility to Lipopolysaccharides] which results in increased expression of PLEKHG6 mRNA (PMID 35811015)
- [S-(1,2-dichlorovinyl)cysteine co-treated with Lipopolysaccharides] results in increased expression of PLEKHG6 mRNA (PMID 35811015)
- [S-(1,2-dichlorovinyl)cysteine affects the susceptibility to Lipopolysaccharides] which results in increased expression of PLEKHM3 mRNA (PMID 35811015)
- [S-(1,2-dichlorovinyl)cysteine co-treated with Lipopolysaccharides] results in increased expression of PLEKHM3 mRNA (PMID 35811015)
- [S-(1,2-dichlorovinyl)cysteine affects the susceptibility to Lipopolysaccharides] which results in increased expression of PLIN1 mRNA (PMID 35811015)
- [S-(1,2-dichlorovinyl)cysteine affects the susceptibility to Lipopolysaccharides] which results in increased expression of PLK3 mRNA (PMID 35811015)
- [S-(1,2-dichlorovinyl)cysteine co-treated with Lipopolysaccharides] results in decreased expression of PLPPR3 mRNA (PMID 35811015)
- [S-(1,2-dichlorovinyl)cysteine affects the susceptibility to Lipopolysaccharides] which results in increased expression of PLS3 mRNA (PMID 35811015)
- S-(1,2-dichlorovinyl)cysteine inhibits the reaction [Lipopolysaccharides results in increased expression of PLSCR1 mRNA] (PMID 35811015)
- [S-(1,2-dichlorovinyl)cysteine affects the susceptibility to Lipopolysaccharides] which results in increased expression of PLSCR2 mRNA (PMID 35811015)
- [S-(1,2-dichlorovinyl)cysteine co-treated with Lipopolysaccharides] results in increased expression of PLSCR2 mRNA (PMID 35811015)
- [S-(1,2-dichlorovinyl)cysteine affects the susceptibility to Lipopolysaccharides] which results in increased expression of PLSCR4 mRNA (PMID 35811015)
- [S-(1,2-dichlorovinyl)cysteine affects the susceptibility to Lipopolysaccharides] which results in increased expression of PLVAP mRNA (PMID 35811015)
- [S-(1,2-dichlorovinyl)cysteine co-treated with Lipopolysaccharides] results in decreased expression of PLVAP mRNA (PMID 35811015)
- [S-(1,2-dichlorovinyl)cysteine co-treated with Lipopolysaccharides] results in decreased expression of PLXDC2 mRNA (PMID 35811015)
- [S-(1,2-dichlorovinyl)cysteine affects the susceptibility to Lipopolysaccharides] which results in increased expression of PMAIP1 mRNA (PMID 35811015)
- [S-(1,2-dichlorovinyl)cysteine affects the susceptibility to Lipopolysaccharides] which results in increased expression of PMEL mRNA (PMID 35811015)
- [S-(1,2-dichlorovinyl)cysteine co-treated with Lipopolysaccharides] results in increased expression of PMEL mRNA (PMID 35811015)
- [S-(1,2-dichlorovinyl)cysteine affects the susceptibility to Lipopolysaccharides] which results in increased expression of PMEPA1 mRNA (PMID 35811015)
- [S-(1,2-dichlorovinyl)cysteine co-treated with Lipopolysaccharides] results in decreased expression of PMEPA1 mRNA (PMID 35811015)
- [S-(1,2-dichlorovinyl)cysteine affects the susceptibility to Lipopolysaccharides] which results in increased expression of PMFBP1 mRNA (PMID 35811015)
- [S-(1,2-dichlorovinyl)cysteine affects the susceptibility to Lipopolysaccharides] which results in increased expression of PML mRNA (PMID 35811015)
- [S-(1,2-dichlorovinyl)cysteine affects the susceptibility to Lipopolysaccharides] which results in increased expression of PMP22 mRNA (PMID 35811015)
- [S-(1,2-dichlorovinyl)cysteine co-treated with Lipopolysaccharides] results in decreased expression of PMP22 mRNA (PMID 35811015)
- [S-(1,2-dichlorovinyl)cysteine co-treated with Lipopolysaccharides] results in decreased expression of PNCK mRNA (PMID 35811015)
- [S-(1,2-dichlorovinyl)cysteine co-treated with Lipopolysaccharides] results in increased expression of PNPLA1 mRNA (PMID 35811015)
- [S-(1,2-dichlorovinyl)cysteine affects the susceptibility to Lipopolysaccharides] which results in increased expression of PNPT1 mRNA (PMID 35811015)
- [S-(1,2-dichlorovinyl)cysteine co-treated with Lipopolysaccharides] results in decreased expression of PODXL mRNA (PMID 35811015)
- [S-(1,2-dichlorovinyl)cysteine affects the susceptibility to Lipopolysaccharides] which results in increased expression of POF1B mRNA (PMID 35811015)
- [S-(1,2-dichlorovinyl)cysteine co-treated with Lipopolysaccharides] results in increased expression of POF1B mRNA (PMID 35811015)
- [S-(1,2-dichlorovinyl)cysteine affects the susceptibility to Lipopolysaccharides] which results in increased expression of POPDC2 mRNA (PMID 35811015)
- [S-(1,2-dichlorovinyl)cysteine co-treated with Lipopolysaccharides] results in increased expression of POPDC2 mRNA (PMID 35811015)
- [S-(1,2-dichlorovinyl)cysteine co-treated with Lipopolysaccharides] results in increased expression of POPDC3 mRNA (PMID 35811015)
- S-(1,2-dichlorovinyl)cysteine inhibits the reaction [Lipopolysaccharides results in increased expression of POU2AF3 mRNA] (PMID 35811015)
- [S-(1,2-dichlorovinyl)cysteine affects the susceptibility to Lipopolysaccharides] which results in increased expression of POU4F2 mRNA (PMID 35811015)
- [S-(1,2-dichlorovinyl)cysteine affects the susceptibility to Lipopolysaccharides] which results in increased expression of POU5F1B mRNA (PMID 35811015)
- [S-(1,2-dichlorovinyl)cysteine affects the susceptibility to Lipopolysaccharides] which results in increased expression of PP2D1 mRNA (PMID 35811015)
- S-(1,2-dichlorovinyl)cysteine inhibits the reaction [Lipopolysaccharides results in decreased expression of PPARGC1A mRNA] (PMID 35811015)
- [S-(1,2-dichlorovinyl)cysteine affects the susceptibility to Lipopolysaccharides] which results in increased expression of PPBPP2 mRNA (PMID 35811015)
- [S-(1,2-dichlorovinyl)cysteine co-treated with Lipopolysaccharides] results in increased expression of PPBPP2 mRNA (PMID 35811015)
- [S-(1,2-dichlorovinyl)cysteine affects the susceptibility to Lipopolysaccharides] which results in increased expression of PPDPFL mRNA (PMID 35811015)
- [S-(1,2-dichlorovinyl)cysteine affects the susceptibility to Lipopolysaccharides] which results in increased expression of PPFIA2 mRNA (PMID 35811015)
- [S-(1,2-dichlorovinyl)cysteine co-treated with Lipopolysaccharides] results in decreased expression of PPFIA2 mRNA (PMID 35811015)
- [S-(1,2-dichlorovinyl)cysteine affects the susceptibility to Lipopolysaccharides] which results in increased expression of PPIAP46 mRNA (PMID 35811015)
- [S-(1,2-dichlorovinyl)cysteine co-treated with Lipopolysaccharides] results in decreased expression of PPIAP46 mRNA (PMID 35811015)
- [S-(1,2-dichlorovinyl)cysteine co-treated with Lipopolysaccharides] results in decreased expression of PPL mRNA (PMID 35811015)
- [S-(1,2-dichlorovinyl)cysteine affects the susceptibility to Lipopolysaccharides] which results in increased expression of PPM1E mRNA (PMID 35811015)
- [S-(1,2-dichlorovinyl)cysteine co-treated with Lipopolysaccharides] results in decreased expression of PPM1E mRNA (PMID 35811015)
- S-(1,2-dichlorovinyl)cysteine inhibits the reaction [Lipopolysaccharides results in increased expression of PPM1K mRNA] (PMID 35811015)
- [S-(1,2-dichlorovinyl)cysteine co-treated with Lipopolysaccharides] results in decreased expression of PPP1R16B mRNA (PMID 35811015)
- S-(1,2-dichlorovinyl)cysteine promotes the reaction [Lipopolysaccharides results in decreased expression of PPP1R16B mRNA] (PMID 35811015)
- [S-(1,2-dichlorovinyl)cysteine co-treated with Lipopolysaccharides] results in increased expression of PPP1R27 mRNA (PMID 35811015)
- [S-(1,2-dichlorovinyl)cysteine co-treated with Lipopolysaccharides] results in increased expression of PPP1R2P1 mRNA (PMID 35811015)
- [S-(1,2-dichlorovinyl)cysteine affects the susceptibility to Lipopolysaccharides] which results in increased expression of PPP1R35-AS1 mRNA (PMID 35811015)
- [S-(1,2-dichlorovinyl)cysteine affects the susceptibility to Lipopolysaccharides] which results in increased expression of PPP1R3A mRNA (PMID 35811015)
- [S-(1,2-dichlorovinyl)cysteine affects the susceptibility to Lipopolysaccharides] which results in increased expression of PPP1R3G mRNA (PMID 35811015)
- [S-(1,2-dichlorovinyl)cysteine co-treated with Lipopolysaccharides] results in decreased expression of PPP1R3G mRNA (PMID 35811015)
- [S-(1,2-dichlorovinyl)cysteine affects the susceptibility to Lipopolysaccharides] which results in increased expression of PPP1R42 mRNA (PMID 35811015)
- [S-(1,2-dichlorovinyl)cysteine affects the susceptibility to Lipopolysaccharides] which results in increased expression of PPP3CC mRNA (PMID 35811015)
- [S-(1,2-dichlorovinyl)cysteine affects the susceptibility to Lipopolysaccharides] which results in increased expression of PPP4R4 mRNA (PMID 35811015)
- [S-(1,2-dichlorovinyl)cysteine co-treated with Lipopolysaccharides] results in increased expression of PPP4R4 mRNA (PMID 35811015)
- [S-(1,2-dichlorovinyl)cysteine co-treated with Lipopolysaccharides] results in decreased expression of PRAG1 mRNA (PMID 35811015)
- S-(1,2-dichlorovinyl)cysteine inhibits the reaction [Lipopolysaccharides results in increased expression of PRAL mRNA] (PMID 35811015)
- [S-(1,2-dichlorovinyl)cysteine affects the susceptibility to Lipopolysaccharides] which results in increased expression of PRAM1 mRNA (PMID 35811015)
- [S-(1,2-dichlorovinyl)cysteine co-treated with Lipopolysaccharides] results in decreased expression of PRAM1 mRNA (PMID 35811015)
